MNXR164726: reaction in the MetaNetX namespace

Reaction: a 7-(5-amino-3,6-dioxocyclohexa-1,4-dien-1-yl)-7-hydroxy-2,6-dimethyl-3,5-dioxoheptanoyl-[naphthomycin PKS] + a reduced two electron carrier = a 7-(3-amino-2,5-dihydroxyphenyl)-7-hydroxy-2,6-dimethyl-3,5-dioxoheptanoyl-[naphthomycin PKS] + Acceptor
Not balanced or not checked.

The same reaction in each source database:
- MetaCyc RXN-20306: a 7-(3-amino-2,5-dihydroxyphenyl)-7-hydroxy-2,6-dimethyl-3,5-dioxoheptanoyl-[naphthomycin PKS] + an oxidized electron carrier => a 7-(5-amino-3,6-dioxocyclohexa-1,4-dien-1-yl)-7-hydroxy-2,6-dimethyl-3,5-dioxoheptanoyl-[naphthomycin PKS] + a reduced two electron carrier
